Adenosine Deaminase Deficiency (SMP0000144, PW000075)

Organism: Homo sapiens
Category: Metabolite Pathway / Disease

Reactions
1. Adenosine monophosphate + Adenosine triphosphate => 2 Adenosine diphosphate; catalyst: Adenylate kinase isoenzyme 1 (AK1); in Cytoplasm
2. Adenosine triphosphate + Guanosine diphosphate <=> Adenosine diphosphate + Guanosine triphosphate; catalyst: Nucleoside diphosphate kinase 6 (NME6); EC 2.7.4.6; in Cytoplasm
3. Guanosine triphosphate + Water => Guanosine diphosphate + Phosphate; catalyst: Ectonucleoside triphosphate diphosphohydrolase 8 (ENTPD8); EC 3.6.1.5; in Cell Membrane
4. Water + Diguanosine tetraphosphate => Guanosine monophosphate + Guanosine triphosphate; catalyst: Bis(5'-nucleosyl)-tetraphosphatase [asymmetrical] (NUDT2); EC 3.6.1.17; in Cytoplasm
5. Guanosine monophosphate + Adenosine triphosphate <=> Adenosine diphosphate + Guanosine diphosphate; catalyst: Guanylate kinase (GUK1); EC 2.7.4.8; in Cytoplasm
6. Guanosine monophosphate + Pyrophosphate <=> Phosphoribosyl pyrophosphate + Guanine; catalyst: Hypoxanthine-guanine phosphoribosyltransferase (HPRT1), Adenine phosphoribosyltransferase (APRT); EC 2.4.2.7; in Cytoplasm
7. Water + Guanine => Ammonia + Xanthine; catalyst: Guanine deaminase (GDA); EC 3.5.4.3; in Cytoplasm
8. Xanthine + Water + NAD => NADH + Uric acid; catalyst: Xanthine dehydrogenase/oxidase (XDH); in Peroxisome
9. Guanosine monophosphate + Water => Guanosine + Phosphoric acid; catalyst: Cytosolic purine 5'-nucleotidase (NT5C2); EC 3.1.3.5; in Cytoplasm
10. Guanosine + Phosphate <=> Ribose 1-phosphate + Guanine; catalyst: Purine nucleoside phosphorylase (PNP); EC 2.4.2.1; in Cytoplasm
11. Adenosine triphosphate + Water => Adenosine diphosphate + Phosphoric acid; catalyst: ATPase family AAA domain-containing protein 1 (ATAD1); EC 3.6.1.3; in Peroxisome
12. Water + Guanosine diphosphate => Phosphate + Guanosine monophosphate; catalyst: Ectonucleoside triphosphate diphosphohydrolase 5 (ENTPD5); in Endoplasmic Reticulum Membrane
13. Adenosine triphosphate => cAMP + Pyrophosphate; catalyst: Adenylate cyclase type 2 (ADCY2); EC 4.6.1.1; in Cytoplasm
14. Water + cAMP => Adenosine monophosphate; catalyst: cAMP-specific 3',5'-cyclic phosphodiesterase 4D (PDE4D); EC 3.1.4.53; in Cytoplasm
15. Adenosine monophosphate + Water <=> Inosinic acid + Ammonia; catalyst: AMP deaminase 1 (AMPD1); EC 3.5.4.6; in Cytoplasm
16. L-Aspartic acid + Inosinic acid + Guanosine triphosphate <=> Adenylsuccinic acid + Phosphate + Guanosine diphosphate; catalyst: Adenylosuccinate synthetase isozyme 2 (ADSS2); EC 6.3.4.4; in Cytoplasm
17. Adenylsuccinic acid <=> Fumaric acid + Adenosine monophosphate; catalyst: Adenylosuccinate lyase (ADSL); EC 4.3.2.2; in Cytoplasm
18. Inosinic acid + Water + NAD => NADH + Xanthylic acid; catalyst: Inosine-5'-monophosphate dehydrogenase 1 (IMPDH1); EC 1.1.1.205; in Cytoplasm
19. Xanthylic acid + Pyrophosphate <=> Phosphoribosyl pyrophosphate + Xanthine; catalyst: Hypoxanthine-guanine phosphoribosyltransferase (HPRT1); EC 2.4.2.8; in Cytoplasm
20. Adenosine triphosphate + Ammonia + Xanthylic acid => Adenosine monophosphate + Guanosine monophosphate + Pyrophosphate; catalyst: GMP synthase [glutamine-hydrolyzing] (GMPS); EC 6.3.5.2; in Cytoplasm
21. Water + Xanthylic acid => Xanthosine + Phosphate; catalyst: Cytosolic purine 5'-nucleotidase (NT5C2); EC 3.1.3.5; in Cytoplasm
22. Xanthosine + Phosphate <=> Ribose 1-phosphate + Xanthine; catalyst: Purine nucleoside phosphorylase (PNP); EC 2.4.2.1; in Cytoplasm
23. Inosinic acid + Pyrophosphate <=> Hypoxanthine + Phosphoribosyl pyrophosphate; catalyst: Hypoxanthine-guanine phosphoribosyltransferase (HPRT1); EC 2.4.2.8; in Cytoplasm
24. Hypoxanthine + Oxygen + Water => Xanthine + Hydrogen peroxide; catalyst: Xanthine dehydrogenase/oxidase (XDH); in Peroxisome
25. Inosinic acid + Ammonia + NADP <=> Guanosine monophosphate + NADPH; catalyst: GMP reductase 1 (GMPR); EC 1.7.1.7; in Cytoplasm
26. Inosinic acid + Water => Inosine + Phosphate; catalyst: Cytosolic purine 5'-nucleotidase (NT5C2); EC 3.1.3.5; in Cytoplasm
27. Inosine + Phosphate <=> Ribose 1-phosphate + Hypoxanthine; catalyst: Purine nucleoside phosphorylase (PNP); EC 2.4.2.1; in Cytoplasm
28. Inosinic acid + Water <=> Phosphoribosyl formamidocarboxamide; catalyst: Bifunctional purine biosynthesis protein PURH (ATIC); in Cytoplasm
29. Water + Guanosine triphosphate => Guanosine monophosphate + Pyrophosphate; catalyst: Inosine triphosphate pyrophosphatase (ITPA); EC 3.6.1.19; in Cytoplasm
30. Adenosine diphosphate ribose + Water => Adenosine monophosphate + D-Ribose 5-phosphate; catalyst: ADP-sugar pyrophosphatase (NUDT5); in Cytoplasm
31. Adenosine triphosphate + D-Ribose 5-phosphate <=> Adenosine monophosphate + Phosphoribosyl pyrophosphate; catalyst: Ribose-phosphate pyrophosphokinase 3 (PRPS1L1); EC 2.7.6.1; in Cytoplasm
32. Guanosine triphosphate => Guanosine 2',3'-cyclic phosphate + Pyrophosphate; catalyst: Guanylate cyclase (GUCY1B1, GUCY1A2); EC 4.6.1.2; in Cytoplasm
33. Water + Guanosine 2',3'-cyclic phosphate => Guanosine monophosphate; catalyst: cAMP and cAMP-inhibited cGMP 3',5'-cyclic phosphodiesterase 10A (PDE10A); in Cytoplasm
34. Deoxyadenosine monophosphate + Adenosine triphosphate <=> Adenosine diphosphate + dADP; catalyst: Adenylate kinase isoenzyme 1 (AK1); in Cytoplasm
35. dADP + Phosphate => Deoxyadenosine triphosphate + Water; catalyst: Ectonucleoside triphosphate diphosphohydrolase 5 (ENTPD5); in Endoplasmic Reticulum
36. Adenosine triphosphate + dADP <=> Deoxyadenosine triphosphate + Adenosine diphosphate; catalyst: Nucleoside diphosphate kinase 6 (NME6); EC 2.7.4.6; in Cytoplasm
37. dADP + Thioredoxin (TXN) + Water <=> Adenosine diphosphate + Thioredoxin (TXN); catalyst: Ribonucleoside-diphosphate reductase 1 (RRM1, RRM2); EC 1.17.4.1; in Cytosol
38. Adenosine monophosphate + Pyrophosphate <=> Phosphoribosyl pyrophosphate + Adenine; catalyst: Adenine phosphoribosyltransferase (APRT); EC 2.4.2.7; in Cytoplasm
39. Water + Adenosine => Inosine + Ammonia; catalyst: Adenosine deaminase (ADA); EC 3.5.4.4; in Cytoplasm
40. Deoxyadenosine monophosphate + Water <=> Deoxyadenosine + Phosphoric acid; catalyst: Cytosolic purine 5'-nucleotidase (NT5C2); EC 3.1.3.5; in Cytoplasm
41. Deoxyadenosine + Phosphate <=> Deoxyribose 1-phosphate + Adenine; catalyst: Purine nucleoside phosphorylase (PNP); EC 2.4.2.1; in Cytoplasm
42. Deoxyadenosine + Water <=> Deoxyinosine + Ammonia; catalyst: Adenosine deaminase (ADA); EC 3.5.4.4; in Cytoplasm
43. Deoxyinosine + Phosphate <=> Deoxyribose 1-phosphate + Hypoxanthine; catalyst: Purine nucleoside phosphorylase (PNP); EC 2.4.2.1; in Cytoplasm
44. L-Aspartic acid + 5-amino-1-(5-phospho-D-ribosyl)imidazole-4-carboxylate + Adenosine triphosphate <=> SAICAR + Adenosine diphosphate + Phosphoric acid; catalyst: Multifunctional protein ADE2 (PAICS); in Cytoplasm
45. SAICAR <=> Fumaric acid + AICAR; catalyst: Adenylosuccinate lyase (ADSL); EC 4.3.2.2; in Cytoplasm
46. AICAR + 10-Formyltetrahydrofolate <=> Tetrahydrofolic acid + Phosphoribosyl formamidocarboxamide; catalyst: Bifunctional purine biosynthesis protein PURH (ATIC); in Cytoplasm
47. AICAR + Pyrophosphate <=> 5-Aminoimidazole-4-carboxamide + Phosphoribosyl pyrophosphate; catalyst: Adenine phosphoribosyltransferase (APRT); EC 2.4.2.7; in Cytoplasm
48. 5-amino-1-(5-phospho-D-ribosyl)imidazole-4-carboxylate <=> 5-Aminoimidazole ribonucleotide + Carbon dioxide; catalyst: Multifunctional protein ADE2 (PAICS); in Cytoplasm
49. Glycine + 5-Phosphoribosylamine + Adenosine triphosphate => Adenosine diphosphate + Phosphate + Glycineamideribotide; catalyst: Trifunctional purine biosynthetic protein adenosine-3 (GART); in Cytoplasm
50. 10-Formyltetrahydrofolate + Glycineamideribotide => 5'-Phosphoribosyl-N-formylglycinamide + Tetrahydrofolic acid; catalyst: Trifunctional purine biosynthetic protein adenosine-3 (GART); in Cytoplasm
51. Water + Adenosine diphosphate <=> Adenosine monophosphate + Phosphoric acid; catalyst: Ectonucleoside triphosphate diphosphohydrolase 5 (ENTPD5); in Endoplasmic Reticulum Membrane
52. Adenosine + Phosphate <=> Ribose 1-phosphate + Adenine; catalyst: Purine nucleoside phosphorylase (PNP); EC 2.4.2.1; in Cytoplasm
53. Water + Adenosine triphosphate + 5'-Phosphoribosyl-N-formylglycinamide + L-Glutamine => L-Glutamic acid + Adenosine diphosphate + Phosphoric acid + Phosphoribosylformylglycineamidine; catalyst: Phosphoribosylformylglycinamidine synthase (PFAS); EC 6.3.5.3; in Cytoplasm
54. 5-Phosphoribosylamine + L-Glutamic acid + Pyrophosphate <=> Water + Phosphoribosyl pyrophosphate + L-Glutamine; catalyst: Amidophosphoribosyltransferase (PPAT); EC 2.4.2.14; in Cytoplasm
55. Adenosine triphosphate + Phosphoribosylformylglycineamidine => Phosphate + Adenosine diphosphate + 5-Aminoimidazole ribonucleotide; catalyst: Trifunctional purine biosynthetic protein adenosine-3 (GART); in Cytosol
56. dGDP + Thioredoxin (TXN) + Water <=> Guanosine diphosphate + Thioredoxin (TXN); catalyst: Ribonucleoside-diphosphate reductase 1 (RRM1, RRM2); EC 1.17.4.1; in Cytosol
57. 2'-Deoxyguanosine 5'-monophosphate + Adenosine triphosphate <=> Adenosine diphosphate + dGDP; catalyst: Guanylate kinase (GUK1); EC 2.7.4.8; in Cytoplasm
58. Adenosine triphosphate + dGDP => dGTP + Adenosine diphosphate; catalyst: Nucleoside diphosphate kinase 6 (NME6); EC 2.7.4.6; in Cytoplasm
59. Deoxyguanosine + Phosphate <=> Deoxyribose 1-phosphate + Guanine; catalyst: Purine nucleoside phosphorylase (PNP); EC 2.4.2.1; in Cytoplasm
60. Water + Inosine triphosphate => IDP + Phosphate; catalyst: Ectonucleoside triphosphate diphosphohydrolase 8 (ENTPD8); EC 3.6.1.5; in Cytoplasm
61. IDP + Adenosine triphosphate <=> Inosine triphosphate + Adenosine diphosphate; catalyst: Nucleoside diphosphate kinase 6 (NME6); EC 2.7.4.6; in Cytoplasm
62. Water + Inosine triphosphate => Inosinic acid + Pyrophosphate; catalyst: Inosine triphosphate pyrophosphatase (ITPA); EC 3.6.1.19; in Cytoplasm
63. IDP + Water => Inosinic acid + Phosphate; catalyst: Ectonucleoside triphosphate diphosphohydrolase 8 (ENTPD8); EC 3.6.1.5; in Cytoplasm
64. 2'-Deoxyguanosine 5'-monophosphate + Water <=> Deoxyguanosine + Phosphate; catalyst: Cytosolic purine 5'-nucleotidase (NT5C2); EC 3.1.3.5; in Cytoplasm
65. Adenosine triphosphate + Deoxyguanosine <=> Adenosine diphosphate + 2'-Deoxyguanosine 5'-monophosphate; catalyst: Deoxyguanosine kinase (DGUOK); EC 2.7.1.113; in Mitochondrion

Linked pathways
Pentose Phosphate Pathway (SMP0000031) via Phosphoribosyl pyrophosphate

Proteins
ATPase family AAA domain-containing protein 1 (ATAD1, Q8NBU5); Xanthine dehydrogenase/oxidase (XDH, P47989); Bis(5'-nucleosyl)-tetraphosphatase [asymmetrical] (NUDT2, P50583); Ribonucleoside-diphosphate reductase large subunit (RRM1, P23921); Ribonucleoside-diphosphate reductase subunit M2 (RRM2, P31350); Nucleoside diphosphate kinase 6 (NME6, O75414); ADP-sugar pyrophosphatase (NUDT5, Q9UKK9); Phosphoribosylformylglycinamidine synthase (PFAS, O15067); Adenylosuccinate lyase (ADSL, P30566); Amidophosphoribosyltransferase (PPAT, Q06203); Trifunctional purine biosynthetic protein adenosine-3 (GART, P22102); GMP synthase [glutamine-hydrolyzing] (GMPS, P49915); cAMP and cAMP-inhibited cGMP 3',5'-cyclic phosphodiesterase 10A (PDE10A, Q9Y233); Ribose-phosphate pyrophosphokinase 3 (PRPS1L1, P21108); Adenylate kinase isoenzyme 1 (AK1, P00568); Adenylosuccinate synthetase isozyme 2 (ADSS2, P30520); Inosine-5'-monophosphate dehydrogenase 1 (IMPDH1, P20839); Bifunctional purine biosynthesis protein PURH (ATIC, P31939); Ectonucleoside triphosphate diphosphohydrolase 5 (ENTPD5, O75356); Thioredoxin (TXN, P10599); Multifunctional protein ADE2 (PAICS, P22234); cAMP-specific 3',5'-cyclic phosphodiesterase 4D (PDE4D, Q08499); Guanylate cyclase soluble subunit alpha-2 (GUCY1A2, P33402); Guanylate cyclase soluble subunit beta-1 (GUCY1B1, Q02153); Purine nucleoside phosphorylase (PNP, P00491); Cytosolic purine 5'-nucleotidase (NT5C2, P49902); Adenine phosphoribosyltransferase (APRT, P07741); Inosine triphosphate pyrophosphatase (ITPA, Q9BY32); Hypoxanthine-guanine phosphoribosyltransferase (HPRT1, P00492); Adenosine deaminase (ADA, P00813); Adenylate cyclase type 2 (ADCY2, Q08462); AMP deaminase 1 (AMPD1, P23109); Guanylate kinase (GUK1, Q16774); GMP reductase 1 (GMPR, P36959); Guanine deaminase (GDA, Q9Y2T3); Deoxyguanosine kinase, mitochondrial (DGUOK, Q16854); Ectonucleoside triphosphate diphosphohydrolase 8 (ENTPD8, Q5MY95)

Metabolites
10-Formyltetrahydrofolate; 2'-Deoxyguanosine 5'-monophosphate; 5'-Phosphoribosyl-N-formylglycinamide; 5-Aminoimidazole ribonucleotide; 5-Aminoimidazole-4-carboxamide; 5-Phosphoribosylamine; 5-amino-1-(5-phospho-D-ribosyl)imidazole-4-carboxylate; AICAR; Adenine; Adenosine; Adenosine diphosphate; Adenosine diphosphate ribose; Adenosine monophosphate; Adenosine triphosphate; Adenylsuccinic acid; Ammonia; Carbon dioxide; D-Ribose 5-phosphate; Deoxyadenosine; Deoxyadenosine monophosphate; Deoxyadenosine triphosphate; Deoxyguanosine; Deoxyinosine; Deoxyribose 1-phosphate; Diguanosine tetraphosphate; Fumaric acid; Glycine; Glycineamideribotide; Guanine; Guanosine; Guanosine 2',3'-cyclic phosphate; Guanosine diphosphate; Guanosine monophosphate; Guanosine triphosphate; Hydrogen peroxide; Hypoxanthine; IDP; Inosine; Inosine triphosphate; Inosinic acid; L-Aspartic acid; L-Glutamic acid; L-Glutamine; NAD; NADH; NADP; NADPH; Oxygen; Phosphate; Phosphoribosyl formamidocarboxamide; Phosphoribosyl pyrophosphate; Phosphoribosylformylglycineamidine; Phosphoric acid; Pyrophosphate; Ribose 1-phosphate; SAICAR; Tetrahydrofolic acid; Uric acid; Water; Xanthine; Xanthosine; Xanthylic acid; cAMP; dADP; dGDP; dGTP

Summary
Adenosine deaminiase deficiency (immunodeficiency) is an autosomal recessive disease caused by a muation in the ADA gene which codes for adenosine deaminase. A deficiency in this enzyme results in immunodeficiency and a decreased concentration of lymphocytes in blood. Symptoms include diarrhea, severe or recurrent infections, vomiting and early onset in children, infants and newborns. Treatment includes bone-marrow transplants and enzyme replacement therapy.

References
PMID 8099155, PMID 11445793, PMID 4014441, PMID 29690908, PMID 24439080, PMID 30441833, PMID 22531138, PMID 7487923, PMID 15164053, PMID 15489334, PMID 10453732